Summary of the liquid biopsies activating chemoattraction signal pathways for recruiting immune cells in NASH/NAFLD
Liquid Biopsy for the Diagnosis of Viral Hepatitis, Fatty Liver Steatosis, and Alcoholic Liver Diseases. Ciniso Sylvester Shabangu, et al. Int J Mol Sci. 2020 May;21(10):3732. PMC7279404, F2

Summary of the liquid biopsies activating chemoattraction signal pathways for recruiting immune cells in NASH/NAFLD. palmitate and lysophosphatidylcholine (LPC)-induced hepatic lipotoxicity is triggered by CXCL10 with hepatocyte-derived CYP2E1 vesicles enrichment; Palmitate-stimulated EVs are enriched in ceramide (C16:0)-derived sphingosine 1 phosphate (S1P) to chemoattract macrophages. Increased numbers of EVs derived from invariant natural killer T cells and CD14+ monocytes are associated with alanine transaminase (ALT) level in serum. Mlk3−/− mice fed a diet that was high in fats and carbohydrates exhibited suppressed cytokine expression and macrophage infiltration compared to wild-type (WT) mice. Lipid-induced TNFRSF10B signaling causes release of inflammatory extracellular vesicles from hepatocytes. High levels of hepatocyte mtDNA in the microparticles (MPs) activated toll-like receptor 9 (TLR9) pathway for chemotaxis of neutrophils and M1 macrophages.

Candidate Homo sapiens genes, from OCR of the figure and alias matching: CXCL10, MSC, TNFRSF10B, TLR9, CYP2E1
